# Exportin-4 (gene XPO4, UniProt Q9C0E2, HMDBP08619, locus 13q11); also called Exp4

Organism: Homo sapiens
Location: Nucleus; Cytoplasm
General function: Involved in binding
Specific function: Mediates the nuclear export of proteins (cargos) with broad substrate specificity. In the nucleus binds cooperatively to its cargo and to the GTPase Ran in its active GTP-bound form. Docking of this trimeric complex to the nuclear pore complex (NPC) is mediated through binding to nucleoporins. Upon transit of a nuclear export complex into the cytoplasm, disassembling of the complex and hydrolysis of Ran-GTP to Ran-GDP (induced by RANBP1 and RANGAP1, respectively) cause release of the cargo from the export receptor. XPO4 then return to the nuclear compartment and mediate another round of transport. The directionality of nuclear export is thought to be conferred by an asymmetric distribution of the GTP- and GDP-bound forms of Ran between the cytoplasm and nucleus

## Associated metabolites
Guanosine triphosphate

## Gene Ontology
Function: binding

## References
PMID 14702039, PMID 18669648, PMID 19690332, PMID 18691976, PMID 17081983, PMID 17974005, PMID 15057823, PMID 11214970, PMID 10944119, PMID 16449645